epoa (ZFIN:ZDB-GENE-061218-3)
GO-CAM causal activity model. Organism: Danio rerio.

Annotated activities:
- epoa acts causally upstream of or within pronephros development [mutant phenotype: PMID 29203238]
- epoa acts causally upstream of or within response to activity [direct assay: PMID 16966387]
- epoa acts causally upstream of or within nucleate erythrocyte development [direct assay: PMID 24869937]
- epoa acts causally upstream of or within hemopoiesis [mutant phenotype: PMID 17706649]
Other statements:
- epoa (located in perinuclear region of cytoplasm) [direct assay: PMID 17706649]